Organism: Escherichia coli K-12 MG1655
Source: RegulonDB 14.5
Location: 2775919-2777782, forward strand
Promoter sequences: the transcription start is the capital letter

Genes in order:
1. lfgA (b2643): CP4-57 prophage; putative antirestriction protein
2. lfgB (b2644): CP4-57 prophage protease
3. ypjJ (b4548): CP4-57 prophage; DUF987 domain-containing protein YpjJ
4. yfjZ (b2645): CP4-57 prophage; putative antitoxin of the YpjF-YfjZ toxin-antitoxin system
5. ypjF (b2646): CP4-57 prophage; toxin of the YpjF-YfjZ toxin-antitoxin system

Transcription units:
- lfgA, lfgB, ypjJ, yfjZ, ypjF, from promoter lfgA, start -266 from lfgA, sequence ctgccgcagtgggcatcggctgattgcgtagcagggccactggtatctgccggtatcaccGacattaacattgaagacgac; repressed by MqsA. Weak evidence.

Operon: lfgABCDE
